Pathway figure: Activation mechanism of the cGAS-STING signaling pathway
Paper: The cGAS-STING Pathway: A New Therapeutic Target for Ischemia–Reperfusion Injury in Acute Myocardial Infarction?. Mengxiang Tian, et al. Biomedicines. 2024 Aug;12(8). PMC11352180, F1

Caption: Activation mechanism of the cGAS-STING signaling pathway. When DNA damage occurs within cells (such as through viral infection, DNA destruction, or leakage of nuclear DNA), it results in a cellular environment rich in dsDNA fragments. These DNA fragments are detected by intracellular cGAS. Once cGAS detects DNA, it undergoes a conformational change, forming an active conformation. This active conformation allows for the binding of two ATP molecules and one GTP molecule to form cGAMP. The synthesized cGAMP is released by cGAS into the cytoplasm, where it binds to STING. Subsequently, STING also undergoes a conformational change, enabling it to bind to TBK1. The binding of TBK1 to STING activates TBK1, leading to the phosphorylation and activation of IRF3. Activated IRF3 translocates into the nucleus and cooperates with other transcription factors to promote the transcription and expression of type I interferon (IFN-I) genes. The activation of STING also triggers the activation of the NF-κB pathway. This activation may occur through a series of molecular events, such as the activation of IKK (IκB kinase), leading to the degradation of IκB (inhibitor of NF-κB protein), thereby releasing NF-κB and promoting its translocation into the nucleus, ultimately activating the transcription of NF-κB-responsive genes
